Caption: Ipc1 consumes phytoceramide and generates diacylglycerol (DAG) in the synthesis of IPC, which is subsequently transformed into MIPC and M(IP)2C. Isc1 generates phytoceramide in the hydrolysis of IPC, MIPC or M(IP)2C. The mammalian homologs, sphingomyelin synthase (SMS1 and SMS2) and sphingomyelinase (SMases), which consume and generate ceramide, respectively, are shown for comparison. In fungal cells, the fatty acid in the phytoceramide species can be hydroxylated (in gray) in position 2 (dotted line). Bracket's numbers represent the length of the sphingosine backbone and fatty acids. PI, phosphatidylinositol; DAG, diacylglycerol; PC, phosphatidylcholine.
Paper: Characterization of inositol phospho-sphingolipid-phospholipase C 1 (Isc1) in Cryptococcus neoformans reveals unique biochemical features. Jennifer Henry, et al. FEBS Lett. ;585(4):635-640. PMC3045780, F1
Pathway figure: Characterization of inositol phospho-sphingolipid-phospholipase C 1 (Isc1) in Cryptococcus neoformans reveals unique biochemical features
